# (3R)-3-hydroxyacyl-CoA hydro-lyase
KEGG reaction R03224

Equation
(3R)-3-Hydroxyacyl-CoA <=> cis-2,3-Dehydroacyl-CoA + H2O

Compounds
* H2O (C00001, H2O)
* (3R)-3-Hydroxyacyl-CoA (C01086, C24H39N7O18P3SR)
* cis-2,3-Dehydroacyl-CoA (C01122, C24H37N7O17P3SR)

Substrate-product pairs
* (3R)-3-Hydroxyacyl-CoA / cis-2,3-Dehydroacyl-CoA (RC00770)

Enzymes
* enoyl-CoA hydratase (EC 4.2.1.17)
